Left side:
- 1-octadecanoyl-2-(5Z,8Z,11Z,14Z-eicosatetraenoyl)-sn-glycerol [1-stearoyl-2-arachidonoyl-sn-glycerol]: CHEBI:75728; formula C41H72O5, charge 0; SMILES CCCCC/C=C\C/C=C\C/C=C\C/C=C\CCCC(=O)O[C@@H](CO)COC(=O)CCCCCCCCCCCCCCCCC
- H2O [water]: CHEBI:15377; formula H2O, charge 0; SMILES O
Right side:
- 2-(5Z,8Z,11Z,14Z-eicosatetraenoyl)-glycerol [2-arachidonoylglycerol]: CHEBI:52392; formula C23H38O4, charge 0; SMILES CCCCC/C=C\C/C=C\C/C=C\C/C=C\CCCC(=O)OC(CO)CO
- octadecanoate: CHEBI:25629; formula C18H35O2, charge -1; SMILES CCCCCCCCCCCCCCCCCC(=O)[O-]
- H(+) [hydron]: CHEBI:15378; formula H, charge 1; SMILES [H+]
Reaction SMILES (left to right): CCCCC/C=C\C/C=C\C/C=C\C/C=C\CCCC(=O)O[C@@H](CO)COC(=O)CCCCCCCCCCCCCCCCC.[H]O[H]>>[H]C(CO)(CO)OC(=O)CCC/C=C\C/C=C\C/C=C\C/C=C\CCCCC.CCCCCCCCCCCCCCCCCC(=O)[O-].[H+]
Status: approved, chemically balanced.

Enzymes curated in Swiss-Prot (12 proteins, 7 organisms):
- Homo sapiens (Human): DAGLB, Diacylglycerol lipase-beta (Q8NCG7; physiological direction left-to-right; experimental; PMID:14610053); ABHD11, sn-1-specific diacylglycerol lipase ABHD11 (Q8NFV4; curator inference; PMID:32579589); DAGLA, Diacylglycerol lipase-alpha (Q9Y4D2; physiological direction left-to-right; experimental; PMID:14610053, PMID:23502535, PMID:26668358)
- Mus musculus (Mouse): Dagla, Diacylglycerol lipase-alpha (Q6WQJ1; physiological direction left-to-right; experimental; PMID:17584991, PMID:23103940); Abhd11, sn-1-specific diacylglycerol lipase ABHD11 (Q8K4F5; by similarity); Daglb, Diacylglycerol lipase-beta (Q91WC9; experimental; PMID:23103940)
- Bos taurus (Bovine): ABHD11, sn-1-specific diacylglycerol lipase ABHD11 (Q3SZ73; by similarity)
- Danio rerio (Zebrafish) (Brachydanio rerio): abhd11, sn-1-specific diacylglycerol lipase ABHD11 (Q6DRD9; by similarity)
- Rattus norvegicus (Rat): Daglb, Diacylglycerol lipase-beta (P0C1S9; physiological direction left-to-right; by similarity); Dagla, Diacylglycerol lipase-alpha (Q5YLM1; physiological direction left-to-right; by similarity)
- Xenopus laevis (African clawed frog): abhd11, sn-1-specific diacylglycerol lipase ABHD11 (Q2TAP9; by similarity)
- Xenopus tropicalis (Western clawed frog) (Silurana tropicalis): abhd11, sn-1-specific diacylglycerol lipase ABHD11 (Q0V9K2; by similarity)

Literature: PMID:14610053, PMID:17393225

These participants make up RHEA:38507: 1-octadecanoyl-2-(5Z,8Z,11Z,14Z-eicosatetraenoyl)-sn-glycerol + H2O = 2-(5Z,8Z,11Z,14Z-eicosatetraenoyl)-glycerol + octadecanoate + H(+)
Gene Ontology function: GO:0120516 diacylglycerol lipase activity
Specific form of: a 1,2-diacyl-sn-glycerol + H2O = a 2-acylglycerol + a fatty acid + H(+) (RHEA:33275)
